# MerR family transcriptional regulator, gold-responsive activator of gol and ges genes
KEGG ortholog K19592
Symbol: golS

## Functional classification
KEGG Orthology (KO) > Brite Hierarchies > Protein families: genetic information processing > Transcription factors
Transcription factors > Prokaryotic type > Helix-turn-helix > MerR family

## Cross-references
COG: COG0789

## References
Checa SK et al. Bacterial sensing of and resistance to gold salts. Mol Microbiol 63:1307-18 (2007) doi:10.1111/j.1365-2958.2007.05590.x
